Organism: Mus musculus
Source: miRTarBase
Content: experimentally tested microRNA to target interactions; genes are those of the organism named

Weak evidence from HITS-CLIP聽, PMID 24038734 (1):
- Ankrd69 (ankyrin repeat domain 69)

microRNA: hsa-miR-4520-3p
